# Unknown, ovule

Organism: Gossypium hirsutum
Source: GreenCells
Tissue: ovule

Markers from single-cell data (lncRNA) (14):
- XLOC_035461
- XLOC_044960
- XLOC_021525
- XLOC_075589
- XLOC_076497
- XLOC_083983
- XLOC_030920
- XLOC_006187
- XLOC_056585
- XLOC_023404
- XLOC_060020
- XLOC_011494
- XLOC_001230
- XLOC_035028
